PTEN in cancer immune microenvironment regulation
Revising PTEN in the Era of Immunotherapy: New Perspectives for an Old Story. Geny Piro, et al. Cancers (Basel). 2019 Oct;11(10):1525. PMC6826982, Figure 1

PTEN in cancer immune microenvironment regulation. PTEN loss in tumor cells induces an immunosuppressive microenvironment through secretion of immunosuppressive cytokines and MDSCs/Tregs chemoattractant molecules, inhibition of autophagy pathway and CD8 T cell killing, secretion of miRNA-containing exosomes to target PTEN expression in MDSCs inducing their activation. PTEN loss in fibroblasts surrounding tumor increases immune cell infiltration and induces microenvironment remodeling while inhibition of AKT pathway in T cells enhances memory T cell differentiation.

Text mining of the figure suggests these Homo sapiens genes: CD8B, CD8A, CXCL5, CXCL14, CXCL11, CXCL12, CXCL13, CXCL1, CXCL2, CXCL3, CXCL8, CXCL10, CXCL9, PF4, PPBP, CXCL6, KIR3DL1, CSF3, RPL23, NFKB1, NFKB2, REL, RELA, RELB, PDCD1, CD274, PIK3CD, PIK3CG, PIK3R3, AKT2, AKT1, AKT3, PIK3R6, PIK3R5, PIK3R4, PIK3CA, PIK3CB, PTEN, STAT3, VEGFD, PGF, VEGFA, VEGFB, VEGFC
